Caption: Working model showing the multiple roles of Ypd1p in the osmotic response signal transduction pathway. Phosphotransfer, the transfer of a phosphoryl group from the receiver domain of Sln1 to the conserved histidine 64 in Ypd1p; shuttling, the movement of Ypd1p in and out of the nucleus. The diagram shows the translocation of the phospho form of Ypd1p; however, the dephospho form of Ypd1p may likewise be involved. Phosphorylation, the transfer of the Ypdp1 phosphoryl group to the conserved aspartates in the receiver domains of the nuclear Skn7p and cytoplasmic Ssk1p (not labeled) response regulators. Phosphorylation of Skn7p leads to activation of SLN1-SKN7-dependent gene expression, and phosphorylation of Ssk1p leads to negative regulation of the HOG1 MAP kinase cascade and the maintenance of viability.
Paper: Saccharomyces cerevisiae Histidine Phosphotransferase Ypd1p Shuttles between the Nucleus and Cytoplasm for SLN1-Dependent Phosphorylation of Ssk1p and Skn7p. Jade Mei-Yeh Lu, et al. Eukaryot Cell. 2003 Dec;2(6):1304-1314. PMC326649, F7
Pathway figure: Working model showing the multiple roles of Ypd1p in the osmotic response signal transduction pathway
